losoxantrone
Mus musculus, Comparative Toxicogenomics Database, MeSH C050637

Interactions in context:
- losoxantrone inhibits the reaction [cadmium sulfate results in increased phosphorylation of JUN protein] (PMID 14687664)
